SF3b
Type: complex
Organism: Homo sapiens
Identifier: SIGNOR-C442
Members: SF3B1, SF3B2, SF3B3, SF3B4, PHF5A, SF3B5, SF3B6

Targets:
SF3b (complex) up-regulates Spliceosomal_snRNP_assembly (phenotype) (indirect). PMID 32140746